# MANBA
Organism: Homo sapiens
Identifier: O00462
Protein name: Beta-mannosidase

Regulation collected from pathway and interaction resources:
- AR (Androgen receptor) regulates transcription of MANBA [HTRIdb; PMID 20610535]

Intercellular roles and location: extracellular, intracellular